# dme-miR-137-3p

Organism: Drosophila melanogaster
Source: miRTarBase
Content: experimentally tested microRNA to target interactions; genes are those of the organism named

Repressed targets with strong evidence (1):
- mei-P26 (meiotic P26): GFP reporter assay, Luciferase reporter assay (site AACAGCAACAGUAAUAGCAAUAGCAAUAG); PMID 20400939
